Reaction: cucurbitadienol + 2 a reduced flavin + 2 O2 = 2 an oxidized flavin + 11-oxocucurbitadienol + 3 H2O
Not balanced or not checked.
Compounds:
- cucurbitadienol (MNXM5105; chebi:62456), C30H50O, charge 0, SMILES CC(C)=CCC[C@@H](C)[C@H]1CC[C@@]2(C)[C@@H]3CC=C4[C@@H](CC[C@H](O)C4(C)C)[C@]3(C)CC[C@]12C
- a reduced flavin (MNXM728238; chebi:62787), C12H11N4O2*, charge 0, SMILES [*]N1C2=CC(C)=C(C)C=C2NC2=C1NC(=O)NC2=O
- O2 (MNXM735438; chebi:15379), O2, charge 0, SMILES O=O
- an oxidized flavin (MNXM729100; chebi:60531), C12H8N4O2*, charge -1, SMILES [*]N1C2=CC(C)=C(C)C=C2N=C2C(=O)[N-]C(=O)N=C21
- 11-oxocucurbitadienol (MNXM745667; chebi:138973), C30H48O2, charge 0, SMILES CC(C)=CCC[C@@H](C)[C@H]1CC[C@@]2(C)[C@@H]3CC=C4[C@@H](CC[C@H](O)C4(C)C)[C@]3(C)C(=O)C[C@]12C
- H2O (WATER; mnx:WATER), H2O, charge 0, SMILES [H]O[H]

The same reaction in each source database:
- MetaCyc: cucurbitadienol + 2 a reduced [NADPH-hemoprotein reductase] + 2 dioxygen => 11-oxocucurbitadienol + 2 an oxidized [NADPH-hemoprotein reductase] + 3 H2O

Names: cucurbitadienol 11-hydroxylase
EC numbers: 1.14.14.71 (cucurbitadienol 11-hydroxylase)
Source identifiers: MetaCyc RXN-18955
MetaNetX MNXR164143
